Gene cluster studied by experiment.
Organism: Bacteroides xylanisolvens
Genome: FP929033.1, 736268-774130
Loci: BXY_06320-BXY_06540
Evidence: RNA-Seq, RT-PCR, qPCR
PMID: 26920945

Genes in order:

BXY_06320, 1-2469 (+): CAZyme, GH95
BXY_06340, 3706-4230 (+): hypothetical protein
BXY_06350, 4178-5173 (+): CAZyme, GH140
BXY_06360, 5303-9163 (+): CAZyme, CBM67 + GH78 + GH33
BXY_06370, 9277-10164 (+): Dehydrogenases with different specificities (related to short-chain alcohol dehydrogenases)
BXY_06400, 11562-13505 (-): CAZyme, CE19
BXY_06410, 13610-14902 (-): CAZyme, GH28
BXY_06420, 15179-18013 (-): CAZyme, CBM67 + GH78
BXY_06440, 21799-22722 (-): CAZyme, GH43_18
BXY_06450, 22928-23596 (-): hypothetical protein
BXY_06460, 23599-25338 (-): CAZyme, PL1_2
BXY_06470, 25665-26519 (-): hypothetical protein
BXY_06480, 26549-26698 (-): hypothetical protein
BXY_06490, 26967-29159 (-): SusD family.
BXY_06500, 29172-32558 (-): transporter, TC 1.B.14.6.1
BXY_06530, 34395-35288 (-): Sugar phosphate isomerases/epimerases
BXY_06540, 35590-37863 (-): CAZyme, GH92

This is pectin degradation locus of Bacteroides xylanisolvens (PUL0189).